Organism: Escherichia coli O17:K52:H18 (strain UMN026 / ExPEC)

Member: Proofreading thioesterase EntH, gene entH (ECUMN_0691), UniProt B7N9K4, EC 3.1.2.-
  Location: Cytoplasm
  Function: Required for optimal enterobactin synthesis. Acts as a proofreading enzyme that prevents EntB misacylation by hydrolyzing the thioester bound existing between EntB and wrongly charged molecules.
  Evidence for the pathway: by sequence model

Pathway: enterobactin biosynthesis (siderophore biosynthesis) in Escherichia coli O17:K52:H18 (strain UMN026 / ExPEC).
